9,10-anthraquinone
Danio rerio, Comparative Toxicogenomics Database, MeSH C042834

Effects on cell and tissue processes:
- [9,10-anthraquinone affects larval behavior] which affects chemosensory behavior (PMID 29094189)
- 9,10-anthraquinone affects larval behavior (PMID 29094189)
- [9,10-anthraquinone affects larval behavior] which affects optomotor response (PMID 29094189)
